OPHN1
Organism: Homo sapiens
Identifier: O60890
Protein name: Oligophrenin-1

Regulation collected from pathway and interaction resources:
1. NR1D1 (Nuclear receptor subfamily 1 group D member 1) activates OPHN1 [SIGNOR; PMID 35267019]
2. AR (Androgen receptor) regulates transcription of OPHN1 [HTRIdb; PMID 20610535]

Intercellular roles and location: intracellular